Caption: The scheme of the estrogen-receptor pathway associated with treatments. Red arrows designated for gene expressional changes.
Paper: Hesperidin and Chlorogenic Acid Synergistically Inhibit the Growth of Breast Cancer Cells via Estrogen Receptor/Mitochondrial Pathway. Pang-Hung Hsu, et al. Life (Basel). 2021 Sep;11(9):950. PMC8467139, F5
Pathway figure: Hesperidin and Chlorogenic Acid Synergistically Inhibit the Growth of Breast Cancer Cells via Estrogen Receptor/Mitochondrial Pathway
